MDC1: innate immunity interactions
Curated in InnateDB. Organism: Homo sapiens.

- MDC1 interacts with ELAVL1 (physical association; MDC1 rna). anti bait coimmunoprecipitation, epithelial cell, cervical cancer cell line, PMID 19322201